# FORMYLTHF_BIOSYNTHESIS_II

Organism: Arabidopsis thaliana
Source: PlantGSEA

formylTHF biosynthesis II

Genes (27):
- GDCH (glycine decarboxylase complex H)
- AT2G12280 (P-loop containing nucleoside triphosphate hydrolases superfamily protein)
- AT4G00600 (Amino acid dehydrogenase family protein)
- SHM2 (serine hydroxymethyltransferase 2)
- MTHFR1 (methylenetetrahydrofolate reductase 1)
- 5-FCL (5-formyltetrahydrofolate cycloligase)
- GLA1 (Folylpolyglutamate synthetase family protein)
- EMB3127 (Amino acid dehydrogenase family protein)
- EDA36 (Pyridoxal phosphate (PLP)-dependent transferases superfamily protein)
- THY-2 (thymidylate synthase 2)
- AT2G21550 (Bifunctional dihydrofolate reductase/thymidylate synthase)
- THFS (10-formyltetrahydrofolate synthetase)
- SHM4 (serine hydroxymethyltransferase 4)
- AT2G38660 (Amino acid dehydrogenase family protein)
- SHM7 (serine hydroxymethyltransferase 7)
- SHM6 (serine hydroxymethyltransferase 6)
- SHM1 (serine transhydroxymethyltransferase 1)
- SHM3 (serine hydroxymethyltransferase 3)
- MS3 (methionine synthase 3)
- AT2G12200 (P-loop containing nucleoside triphosphate hydrolases superfamily protein)
- DFC (DHFS-FPGS homolog C)
- DFB (DHFS-FPGS homolog B)
- AT2G35120 (Single hybrid motif superfamily protein)
- THY-1 (thymidylate synthase 1)
- DFD (DHFS-FPGS homolog D)
- MTHFR2 (methylenetetrahydrofolate reductase 2)
- AT3G12290 (Amino acid dehydrogenase family protein)

Collection: other
